fadD (Long-chain-fatty-acid--CoA ligase, P69451), Escherichia coli K-12
============================================================

Lipid metabolism enzyme curated in SwissLipids (SLP:000001723). Curated reactions: 6.

1. ATP + (9Z)-octadecenoate + CoA => (9Z)-octadecenoyl-CoA + diphosphate + AMP (RHEA:33608)
2. octanoate + ATP + CoA => octanoyl-CoA + diphosphate + AMP (RHEA:33632)
3. dodecanoate + ATP + CoA => dodecanoyl-CoA + diphosphate + AMP (RHEA:33624)
4. decanoate + ATP + CoA => decanoyl-CoA + diphosphate + AMP (RHEA:33628)
5. ATP + CoA + tetradecanoate => AMP + diphosphate + tetradecanoyl-CoA (RHEA:33620)
6. CoA + ATP + hexadecanoate => hexadecanoyl-CoA + diphosphate + AMP (RHEA:30752)